# Beta-catenin destruction core complex, APC2-AXIN2-GSK3A variant
Organism: Homo sapiens
Complex Portal accession: CPX-443

Phosphorylates cytoplasmic beta-catenin (CTNNB1) by CSNK1A1 and glycogen synthase kinase 3 (GSK3) in the absence of WNT-signalling, thus positively controlling its continuous proteasome-mediated degradation. CSNK1A1 phosphorylates CTNNB1 on Ser-45 and primes successive phosphorylation of Thr-41, Ser-37, and Ser-33 by GSK3. Phosphorylation of CTNNB1 promotes its subsequent ubiquitination which targets the protein for degradation by the proteasome. Without WNT, Axin is also phosphorylated by GSK3, and thereby kept in an active (‘open’) conformation for beta-catenin binding and degradation. Upon WNT stimulation, the ternary WNT-FZ-LRP6 complex is formed and recruits the scaffold protein DVL and the beta-catenin destruction complex. As a result, GSK3 is inhibited, CTNNB1 is not ubiquitinated and accumulates in the nucleus, where it acts as a coactivator for transcription factors of the TCF/LEF family, leading to activation of WNT responsive genes. GSK3A is normally excluded from the nucleus and appears to only accumulate there, and regulate CTNNB1 levels, following activation of calpain in response to calcium levels.

Properties: Axin serves as scaffold of this complex and binds directly to all complex components.

Gene Ontology: beta-catenin destruction complex (GO:0030877); protein serine/threonine kinase activity (GO:0004674); beta-catenin binding (GO:0008013); proteasome-mediated ubiquitin-dependent protein catabolic process (GO:0043161)

Components:
1. APC2 (Adenomatous polyposis coli protein 2, UniProt O95996)
2. CSNK1A1 (Casein kinase I isoform alpha, UniProt P48729)
3. GSK3A (Glycogen synthase kinase-3 alpha, UniProt P49840), 1 copy
4. AXIN2 (Axin-2, UniProt Q9Y2T1), 1 copy

EC: 2.7.11.1, 2.7.11.26
Rhea reactions: RHEA:46608, RHEA:17989
Evidence: biological system reconstruction evidence based on inference from background scientific knowledge used in manual assertion (ECO:0005547)
References: PMID 25200911, PMID 23169527